A biochemical reaction

## Equation
Nicotinate D-ribonucleotide + Phenol <=> Nicotinate + Phenyl 5-phospho-alpha-D-ribofuranoside + H+

## Compounds
  H+ (C00080, H)
  Phenol (C00146, C6H6O)
  Nicotinate (C00253, C6H5NO2)
  Nicotinate D-ribonucleotide (C01185, C11H15NO9P)
  Phenyl 5-phospho-alpha-D-ribofuranoside (C20726, C11H15O8P)

## Substrate-product pairs
  Nicotinate / Nicotinate D-ribonucleotide (RC00033)
  Phenol / Phenyl 5-phospho-alpha-D-ribofuranoside (RC00171)

The reaction described above: nicotinate D-ribonucleotide:phenol phospho-D-ribosyltransferase
KEGG reaction R10608

## Enzymes
  nicotinate D-ribonucleotide:phenol phospho-D-ribosyltransferase (EC 2.4.2.55)

## Cross-references
  RHEA: 38622
